A biosynthetic gene cluster
Organism: Nostoc sp. UIC 10110 (NCBI taxon 1929948)
Biosynthetic class: PKS
Locus: KY379971.1
Annotation: completeness unknown, quality questionable.

Genes, in cluster order
- merA (AQA28560.1; 104 aa, + strand): acyl carrier protein. predicted role: biosynthetic, additional; domain order ACP
- merB (AQA28561.1; 468 aa, + strand): hypothetical protein
- merC (AQA28562.1; 2569 aa, + strand): type I polyketide synthase. predicted role: biosynthetic; domain order PKS_KS(Hybrid-KS) - PKS_AT - PKS_DH2 - cMT - PKS_ER - PKS_KR - PKS_PP
- merD (AQA28563.1; 1396 aa, + strand): type I polyketide synthase. predicted role: biosynthetic; domain order PKS_KS(Hybrid-KS) - PKS_AT - PKS_PP - Thioesterase
- merE (AQA28564.1; 374 aa, + strand): type III polyketide synthase. predicted role: biosynthetic; domains Chal_sti_synt_N, Chal_sti_synt_C
- merF (AQA28565.1; 199 aa, + strand): isoprenylcysteine carboxyl methyltransferase. predicted role: biosynthetic, additional
- merG (AQA28566.1; 460 aa, + strand): cytochrome P450. predicted role: biosynthetic, additional; domains p450
- merH (AQA28567.1; 921 aa, + strand): hemolysin/beta propeller containing protein
- merI (AQA28568.1; 612 aa, + strand): acyl-CoA synthase. predicted role: biosynthetic, additional; domain order CAL_domain

References: PMID 28252962

This cluster makes merocyclophane C, merocyclophane D (MIBiG BGC0001663).

Compounds
- merocyclophane C: C36H56O5, 568.4128 Da; SMILES CCCC[C@@H]1CCCCC[C@H](C2=CC(=C([C@H](CCCCC[C@H](C3=CC(=C1C(=C3)O)O)C)CCCCO)C(=C2)O)O)C; database ids pubchem:132967468
- merocyclophane D: C36H56O6, 584.4077 Da; SMILES C[C@@H]1CCCCC[C@@H](C2=C(C=C(C=C2O)[C@@H](CCCCC[C@@H](C3=C(C=C1C=C3O)O)CCCCO)C)O)CCCCO; database ids pubchem:132967469